Pathway figure: Impact of exercise on modulation of autophagic pathway
Paper: Regulation of autophagy‐mediated pathways by diet, physical activity, and sleep in Alzheimer's disease. Ajish Ariyath, et al. Alzheimers Dement. 2026 Feb;22(2). PMC12928064, F3
Possible Homo sapiens genes, matched automatically to the figure's text: SIRT1, ULK1, ATG13, ATG101
Possible Mus musculus genes, matched automatically to the figure's text: Sirt1, Ulk1, Atg13, Atg101

Caption: Impact of exercise on modulation of autophagic pathway. Exercise stimulates autophagy by activating pathways that include ULK1 and SIRT1, which deacetylates and activates FOXO3, thereby boosting autophagy via upregulation of autophagy‐related genes. Collectively, these lifestyle modifications, like exercise, regulate autophagy, which is essential for preserving cellular integrity and averting age‐related disorders, including neurodegenerative diseases. AMP, adenosine monophosphate; AMPK, adenosine monophosphate‐activated protein kinase; ATG, autophagy regulated genes; ATP, adenosine triphosphate; ULK1, Unc‐51 like autophagy activating kinase 1; mTOR, mechanistic target of rapamycin
